MNXR164511: reaction in the MetaNetX namespace

Reaction: a [protein disulfide isomerase] carrying a disulfide bond + a [reduced DsbD protein] = a [protein disulfide isomerase] with reduced L-cysteine residues + an [oxidized DsbD protein]
Mass and charge balanced.
Compounds:
- a [protein disulfide isomerase] carrying a disulfide bond (MNXM1089733; metacycM:Disulfide-Isomerase-with-Disulfide-Bond), C10H12N4O4S2*4, charge 0, SMILES [*]N[C@H]1CSSC[C@@H](C([*])=O)NC(=O)[C@H]([*])NC(=O)[C@H]([*])NC1=O
- a [reduced DsbD protein] (MNXM1089861; metacycM:a-reduced-DsbD-protein), C10H14N4O4S2*4, charge 0, SMILES [*]N[C@@H](CS)C(=O)N[C@@H]([*])C(=O)N[C@@H]([*])C(=O)N[C@@H](CS)C([*])=O
- a [protein disulfide isomerase] with reduced L-cysteine residues (MNXM1089819; metacycM:Reduced-Disulfide-Isomerases), C10H14N4O4S2*4, charge 0, SMILES [*]N[C@@H](CS)C(=O)N[C@@H]([*])C(=O)N[C@@H]([*])C(=O)N[C@@H](CS)C([*])=O
- an [oxidized DsbD protein] (MNXM1089865; metacycM:an-oxidized-DsbD-protein), C10H12N4O4S2*4, charge 0, SMILES [*]N[C@H]1CSSC[C@@H](C([*])=O)NC(=O)[C@H]([*])NC(=O)[C@H]([*])NC1=O

The same reaction in each source database:
- MetaCyc RXN-19949: a [protein disulfide isomerase] with reduced L-cysteine residues + an [oxidized DsbD protein] <= a [protein disulfide isomerase] carrying a disulfide bond + a [reduced DsbD protein]
